Reaction catalysed:
- 3-O-(beta-D-GlcA-(1->3)-beta-D-Gal-(1->3)-beta-D-Gal-(1->4)-beta-D-Xyl)-L-seryl-[protein] + UDP-N-acetyl-alpha-D-glucosamine = 3-O-(alpha-D-GlcNAc-(1->4)-beta-D-GlcA-(1->3)-beta-D-Gal-(1->3)-beta-D-Gal-(1->4)-beta-D-Xyl)-L-seryl-[protein] + UDP + H(+)
Rhea reactions: 3-O-(beta-D-GlcA-(1->3)-beta-D-Gal-(1->3)-beta-D-Gal-(1->4)-beta-D-Xyl)-L-seryl-[protein] + UDP-N-acetyl-alpha-D-glucosamine = 3-O-(alpha-D-GlcNAc-(1->4)-beta-D-GlcA-(1->3)-beta-D-Gal-(1->3)-beta-D-Gal-(1->4)-beta-D-Xyl)-L-seryl-[protein] + UDP + H(+) (RHEA:16221)
Cofactors recorded on its proteins: Mn(2+) (6)
Pathways recorded on its proteins:
- Glycan metabolism; heparan sulfate biosynthesis (5)

Swiss-Prot proteins (6 in 4 organisms):
- Caenorhabditis elegans: rib-2 (O01705)
- Drosophila melanogaster (Fruit fly): botv (Q9XZ08)
- Homo sapiens (Human): EXTL2 (Q9UBQ6), EXTL3 (O43909)
- Mus musculus (Mouse): Extl2 (Q9ES89), Extl3 (Q9WVL6)

This is EC 2.4.1.223, glucuronosyl-galactosyl-proteoglycan 4-alpha-N-acetylglucosaminyltransferase.
Other names: alpha1,4-N-acetylglucosaminyltransferase; alpha-N-acetylglucosaminyltransferase I; glucuronosylgalactosyl-proteoglycan 4-alpha-N-acetylglucosaminyltransferase; glucuronyl-galactosyl-proteoglycan 4-alpha-N-acetylglucosaminyltransferase
Class: Transferases (EC 2.-.-.-) > Glycosyltransferases (EC 2.4.-.-) > Hexosyltransferases (EC 2.4.1.-)
Comments:
- Enzyme involved in the initiation of heparin and heparan sulfate synthesis, transferring GlcNAc to the (GlcA-Gal-Gal-Xyl-)Ser core.
- Apparently products of both the human EXTL2 and EXTL3 genes can catalyze this reaction.
- In Caenorhabditis elegans, the product of the rib-2 gene displays this activity as well as that of EC 2.4.1.224.
